L-Serylglycine (cpd15612) in ModelSEED biochemistry

formula C5H10N2O4, charge 0, mass 162.0; SMILES [NH3+][C@@H](CO)C(=O)NCC(=O)[O-]; InChIKey WOUIMBGNEUWXQG-VKHMYHEASA-N

Synonyms: L-seryl-glycine

MetaCyc CPD-12607

Formed in:
- ATP + Glycine + L-Serine <=> ADP + Phosphate + H+ + L-Serylglycine (rxn09919)
- H2O [inside] + ATP [inside] + L-Serylglycine [outside] => ADP [inside] + Phosphate [inside] + H+ [inside] + L-Serylglycine [inside] (rxn18640, EC 3.6.3.23)
- H2O + N-[(S-(Z)-phenylacetohydroximoyl)-L-cysteinyl]glycine <=> H+ + Phenylthioacetohydroximate + L-Serylglycine (rxn21825)
- H2O + indole-3-acetohydroximoyl-cysteinylglycine <=> H+ + L-Serylglycine + Indolylmethylthiohydroximate (rxn21826)
- H2O + 4-methylthiobutylhydroximoyl-cysteinylglycine <=> H+ + L-Serylglycine + 4-Methylthiobutylthiohydroximate (rxn21827)
- H2O + 5-methylthiopentylhydroximoyl-cysteinylglycine <=> H+ + L-Serylglycine + 5-methylthiopentylhydroximate (rxn21828, EC 4.4.1.M2)
- H2O + 6-methylthiohexylhydroximoyl-cysteinylglycine <=> H+ + L-Serylglycine + 6-methylthiohexylhydroximate (rxn21830)
- H2O + 7-methylthioheptylhydroximoyl-cysteinylglycine <=> H+ + L-Serylglycine + 7-methylthioheptylhydroximate (rxn21831)
- H2O + 8-methylthiooctylhydroximoyl-cysteinylglycine <=> H+ + L-Serylglycine + 8-methylthiooctylhydroximate (rxn21832)
- H2O + 9-methylthiononylhydroximoyl-cysteinylglycine <=> H+ + L-Serylglycine + 9-methylthiononylhydroximate (rxn21833)
- H2O + CPD-19475 <=> L-Serylglycine + n-methylthioalkylhydroximate (rxn41734)
- H2O + (E)-1-(L-cysteinylglycin-S-yl)-N-hydroxy-2-(4-hydroxyphenyl)ethan-1-imine => H+ + L-Serylglycine + p-Hydroxyphenylacetothiohydroximate (rxn43080)